MNXR143216: Mannose inositol P 2 ceramide ceramide 2 26C phospholipase C

Reaction: Mannose inositol P 2 ceramide ceramide 2 26C (yeast specific) + 100 H2O = 100 Ceramide 2 Phytosphingosinen C260 + 100 Mannose inositol P 2
Not balanced or not checked.

The same reaction in each source database:
- BiGG MIP2C226PLC_SC (Mannose inositol P 2 ceramide ceramide 2 26C phospholipase C): H+ + Ceramide 2  Phytosphingosinen C260  C44H89NO4 + Mannose  inositol P 2 C18H31O22P2 = H2O H2O + 0.01 Mannose  inositol P 2 ceramide  ceramide 2  26C   yeast specific C6200H11900N100O2500P200
